SOX18: pathway-derived functional interactions
Reactome functional interaction network. Organism: Homo sapiens.

SOX18 is acted on by [expression control] CTCF, EBF1, ESRRA.